Text mining of the figure suggests these Homo sapiens genes: GRB2, FYN, GRK2, GRP

Caption: The G protein-coupled receptor pathway is involved in transmembrane signaling and diverse physiological functions including hormone signaling, regulation of cell contraction, cell migration, growth and differentiation. Members of the G protein-coupled receptors, G protein alpha q, G protein alpha i/o, and PKA are upregulated (red) whereas members of MAPK phosphatases (MKP), phosphodiesterases (PDE) and adenylate cyclases (AC) are downregulated (green) in BRAFwt compared to BRAFmut PTCs.
Paper: Effect of BRAF mutational status on expression profiles in conventional papillary thyroid carcinomas. Hans-Juergen Schulten, et al. BMC Genomics. 2015;16(Suppl 1):S6-S6. PMC4315163, F4
Pathway figure: G protein-coupled receptor pathway is involved in transmembrane signaling and diverse physiological functions including hormone signaling, regulation of cell contraction, cell migration, growth and differentiation
